D-maltohexaose + H2O = D-maltopentaose + alpha-D-glucose
Rhea reaction RHEA:29639

Left side:
- D-maltohexaose [α-D-Glcp-(1→4)-α-D-Glcp-(1→4)-α-D-Glcp-(1→4)-α-D-Glcp-(1→4)-α-D-Glcp-(1→4)-D-Glcp]: CHEBI:143182; formula C36H62O31, charge 0; SMILES OC[C@H]1O[C@H](O[C@H]2[C@H](O)[C@@H](O)[C@@H](O[C@H]3[C@H](O)[C@@H](O)[C@@H](O[C@H]4[C@H](O)[C@@H](O)[C@@H](O[C@H]5[C@H](O)[C@@H](O)[C@@H](O[C@H]6[C@H](O)[C@@H](O)C(O)O[C@@H]6CO)O[C@@H]5CO)O[C@@H]4CO)O[C@@H]3CO)O[C@@H]2CO)[C@H](O)[C@@H](O)[C@@H]1O
- H2O [water]: CHEBI:15377; formula H2O, charge 0; SMILES O
Right side:
- D-maltopentaose [α-D-Glcp-(1→4)-α-D-Glcp-(1→4)-α-D-Glcp-(1→4)-α-D-Glcp-(1→4)-D-Glcp]: CHEBI:143181; formula C30H52O26, charge 0; SMILES OC[C@H]1O[C@H](O[C@H]2[C@H](O)[C@@H](O)[C@@H](O[C@H]3[C@H](O)[C@@H](O)[C@@H](O[C@H]4[C@H](O)[C@@H](O)[C@@H](O[C@H]5[C@H](O)[C@@H](O)C(O)O[C@@H]5CO)O[C@@H]4CO)O[C@@H]3CO)O[C@@H]2CO)[C@H](O)[C@@H](O)[C@@H]1O
- alpha-D-glucose [α-D-glucose]: CHEBI:17925; formula C6H12O6, charge 0; SMILES OC[C@H]1O[C@H](O)[C@H](O)[C@@H](O)[C@@H]1O
Reaction SMILES (left to right): OC[C@H]1O[C@H](O[C@H]2[C@H](O)[C@@H](O)[C@@H](O[C@H]3[C@H](O)[C@@H](O)[C@@H](O[C@H]4[C@H](O)[C@@H](O)[C@@H](O[C@H]5[C@H](O)[C@@H](O)[C@@H](O[C@H]6[C@H](O)[C@@H](O)C(O)O[C@@H]6CO)O[C@@H]5CO)O[C@@H]4CO)O[C@@H]3CO)O[C@@H]2CO)[C@H](O)[C@@H](O)[C@@H]1O.[H]O[H]>>OC[C@H]1O[C@H](O[C@H]2[C@H](O)[C@@H](O)[C@@H](O[C@H]3[C@H](O)[C@@H](O)[C@@H](O[C@H]4[C@H](O)[C@@H](O)[C@@H](O[C@H]5[C@H](O)[C@@H](O)C(O)O[C@@H]5CO)O[C@@H]4CO)O[C@@H]3CO)O[C@@H]2CO)[C@H](O)[C@@H](O)[C@@H]1O.OC[C@H]1O[C@H](O)[C@H](O)[C@@H](O)[C@@H]1O
Status: approved, chemically balanced.
Cross-references: MetaCyc RXN-14282

Enzymes curated in Swiss-Prot (1 proteins, 1 organisms):
- Homo sapiens (Human): MGAM, Maltase-glucoamylase (O43451; physiological direction left-to-right; experimental; PMID:22058037)

Literature: PMID:22058037, PMID:9529892, PMID:18036614
